chorismate metabolism (BRENDA pathway; reactions matched in BKMS-react)

1. glycerone phosphate = 2-oxopropanal + phosphate
   enzyme: L-fuculose-phosphate aldolase (EC 4.1.2.17) [Escherichia coli K-12 fucA]; methylglyoxal synthase (EC 4.2.3.3) [Homo sapiens TPI1; Mus musculus Tpi1; Escherichia coli K-12 mgsA; Bacillus subtilis subsp. subtilis str. 168 mgsA]; triose-phosphate isomerase (EC 5.3.1.1) [Homo sapiens TPI1; Mus musculus Tpi1; Saccharomyces cerevisiae S288C TPI1; Escherichia coli K-12 tpiA; Arabidopsis thaliana TIM, CTIMC; Bacillus subtilis subsp. subtilis str. 168 tpiA]
   note: natural substrates
   ids: KEGG R01016; MetaCyc METHGLYSYN-RXN; SABIO-RK 176; BRENDA BR16092
2. shikimate + NADP+ = 3-dehydroshikimate + NADPH + H+
   enzyme: shikimate dehydrogenase (NADP+) (EC 1.1.1.25) [Saccharomyces cerevisiae S288C ARO1; Escherichia coli K-12 aroE; Arabidopsis thaliana EMB3004; Bacillus subtilis subsp. subtilis str. 168 aroE]; quinate/shikimate dehydrogenase [NAD(P)+] (EC 1.1.1.282) [Escherichia coli K-12 ydiB]
   note: 3-Dehydroshikimate was formerly called "5-Dehydroshikimate" on old nomenclature system of numbering; natural substrates
   ids: KEGG R02413; MetaCyc RXN-11174,SHIKIMATE-5-DEHYDROGENASE-RXN; SABIO-RK 2351; BRENDA BR29283
3. ATP + shikimate = ADP + 3-phosphoshikimate
   enzyme: shikimate kinase (EC 2.7.1.71) [Saccharomyces cerevisiae S288C ARO1; Escherichia coli K-12 aroK, aroL; Arabidopsis thaliana SK1, SK2; Bacillus subtilis subsp. subtilis str. 168 aroK]
   note: natural substrates
   ids: KEGG R02412; MetaCyc SHIKIMATE-KINASE-RXN; SABIO-RK 2350; BRENDA BR47798
4. phosphoenolpyruvate + 3-phosphoshikimate = phosphate + 5-O-(1-carboxyvinyl)-3-phosphoshikimate
   enzyme: 3-phosphoshikimate 1-carboxyvinyltransferase (EC 2.5.1.19) [Saccharomyces cerevisiae S288C ARO1; Escherichia coli K-12 aroA; Arabidopsis thaliana At2g45300; Bacillus subtilis subsp. subtilis str. 168 aroA]
   note: natural substrates
   ids: KEGG R03460; MetaCyc 2.5.1.19-RXN; SABIO-RK 3254; BRENDA BR47516
5. phosphoenolpyruvate + D-erythrose 4-phosphate + H2O = 3-deoxy-D-arabino-hept-2-ulosonate 7-phosphate + phosphate
   enzyme: 3-deoxy-7-phosphoheptulonate synthase (EC 2.5.1.54) [Saccharomyces cerevisiae S288C ARO3, ARO4; Escherichia coli K-12 aroF, aroG, aroH; Arabidopsis thaliana DHS1, DHS2; Bacillus subtilis subsp. subtilis str. 168 aroA]; 3-deoxy-8-phosphooctulonate synthase (EC 2.5.1.55) [Escherichia coli K-12 kdsA; Arabidopsis thaliana KDSA1, KDSA2]
   note: multi-step reaction; natural substrates, multi-step reaction
   ids: KEGG R01826; MetaCyc DAHPSYN-RXN; SABIO-RK 1910; BRENDA BR47668,BS410936
6. (S)-lactaldehyde + NADP+ = 2-oxopropanal + NADPH + H+
   enzyme: 2-oxoaldehyde dehydrogenase (NADP+) (EC 1.2.1.49); glycerol 2-dehydrogenase (NADP+) (EC 1.1.1.156) [Saccharomyces cerevisiae S288C GCY1]; alcohol dehydrogenase (NADP+) (EC 1.1.1.2) [Homo sapiens AKR1A1, AKR7A3; Mus musculus Akr1a1; Saccharomyces cerevisiae S288C ADH6, ADH7, YPR1; Escherichia coli K-12 ahr, dkgA, dkgB, gpr, yahK, yeaE, yqhD]; aldose reductase (EC 1.1.1.21) [Homo sapiens AKR1B1; Mus musculus Akr1b7, Akr1b8, Akr1b1; Saccharomyces cerevisiae S288C GRE3]; methylglyoxal reductase (NADPH) (EC 1.1.1.283) [Saccharomyces cerevisiae S288C GRE2; Bacillus subtilis subsp. subtilis str. 168 yvgN]; alcohol dehydrogenase [NAD(P)+] (EC 1.1.1.71) [Homo sapiens CBR1; Mus musculus Cbr1]; glycerol dehydrogenase (NADP+) (EC 1.1.1.72); methylglyoxal reductase (NADH) (EC 1.1.1.78) [Saccharomyces cerevisiae S288C ADH1]
   note: natural substrates
   ids: KEGG R02260; MetaCyc 1.1.1.283-RXN; SABIO-RK 550,9214; BRENDA BR48480,BS139557
7. L-aspartate 4-semialdehyde + 1-deoxy-D-threo-hexo-2,5-diulose 6-phosphate = 2-amino-3,7-dideoxy-D-threo-hept-6-ulosonate + 2,3-dioxopropyl phosphate
   enzyme: 2-amino-3,7-dideoxy-D-threo-hept-6-ulosonate synthase (EC 2.2.1.10)
   note: possibly two-step reaction (aldehyde-lyase x2); natural substrates
   ids: KEGG R08568; MetaCyc RXN-10031; BRENDA BR50116
8. 2-oxopropanal + D-fructose 1,6-bisphosphate = D-glyceraldehyde 3-phosphate + 1-deoxy-D-threo-hexo-2,5-diulose 6-phosphate
   enzyme: 6-deoxy-5-ketofructose 1-phosphate synthase (EC 2.2.1.11)
   note: natural substrates
   ids: MetaCyc RXN-10053; BRENDA BR50117
9. enolaldehyde + H+ = methylglyoxal
   enzyme: no enzyme assigned; spontaneous reaction (EC 0.0.0.0)
   note: |FRAME: EC-5.3.1.1|, catalyzes the formation of the |FRAME: GAP|, and this intermediate, unavoidably, breaks down to an |FRAME: CPD-10807| that then tautomerizes to |FRAME: METHYL-GLYOXAL| |CITS: [2021650]|.; natural substrates
   ids: MetaCyc RXN-10054; BRENDA BR52893
10. 5-O-(1-carboxyvinyl)-3-phosphoshikimate = chorismate + phosphate
   enzyme: chorismate synthase (EC 4.2.3.5) [Saccharomyces cerevisiae S288C ARO2; Escherichia coli K-12 aroC; Arabidopsis thaliana EMB1144; Bacillus subtilis subsp. subtilis str. 168 aroC]
   note: natural substrates
   ids: KEGG R01714; MetaCyc CHORISMATE-SYNTHASE-RXN; SABIO-RK 1826; BRENDA BR16094
11. 3-deoxy-D-arabino-hept-2-ulosonate 7-phosphate = 3-dehydroquinate + phosphate
   enzyme: 3-dehydroquinate dehydratase (EC 4.2.1.10) [Saccharomyces cerevisiae S288C ARO1; Escherichia coli K-12 aroD; Arabidopsis thaliana EMB3004; Bacillus subtilis subsp. subtilis str. 168 aroD, yqhS]; 3-dehydroquinate synthase (EC 4.2.3.4) [Saccharomyces cerevisiae S288C ARO1; Escherichia coli K-12 aroB; Arabidopsis thaliana DHQS; Bacillus subtilis subsp. subtilis str. 168 aroB]
   note: multi-step reaction; natural substrates, multi-step reaction
   ids: KEGG R03083; MetaCyc 3-DEHYDROQUINATE-SYNTHASE-RXN; SABIO-RK 2923; BRENDA BR16093
12. 2-amino-3,7-dideoxy-D-threo-hept-6-ulosonate + H2O + NAD+ = 3-dehydroquinate + NH3 + NADH + H+
   enzyme: 3-dehydroquinate synthase II (EC 1.4.1.24)
   note: two-step reaction (oxidative deamination, cyclization)   possibly intermediate (3,7-dideoxy-D-threo-hept-2,6-diulosonic acid); natural substrates
   ids: KEGG R08569; MetaCyc RXN-10032; BRENDA BR50242
13. 3-dehydroquinate = 3-dehydroshikimate + H2O
   enzyme: 3-dehydroquinate dehydratase (EC 4.2.1.10) [Saccharomyces cerevisiae S288C ARO1; Escherichia coli K-12 aroD; Arabidopsis thaliana EMB3004; Bacillus subtilis subsp. subtilis str. 168 aroD, yqhS]
   note: natural substrates
   ids: KEGG R03084; MetaCyc 3-DEHYDROQUINATE-DEHYDRATASE-RXN; SABIO-RK 2924; BRENDA BR401
Gene names in square brackets are Swiss-Prot proteins with that EC number.